Organism: Clostridiaceae
Source: RegPrecise 3
Regulator type: RNA regulatory element
Genomes: Clostridium perfringens ATCC 13124 (3 genes); Clostridium tetani E88 (3 genes); Clostridium acetobutylicum ATCC 824 (3 genes); Clostridium difficile 630 (3 genes); Clostridium sp. OhILAs (3 genes); Clostridium novyi NT (3 genes); Clostridium scindens ATCC 35704 (3 genes); Clostridium botulinum A str. ATCC 3502 (3 genes); Clostridium leptum DSM 753 (3 genes); Clostridium kluyveri DSM 555 (3 genes); Clostridium bartlettii DSM 16795 (3 genes); Clostridium butyricum 5521 (3 genes); Clostridium nexile DSM 1787 (3 genes); Clostridium hiranonis DSM 13275 (3 genes); Clostridium sp. L2-50 (3 genes)

Regulated gene orthologs, most conserved first:
- rplU (LSU ribosomal protein L21p): 15 of 15 genomes (CPF_2385, CTC02060, CAC1257, CD1161, Clos_1753, NT01CX_0081, CLOSCI_00483, CBO2989, CLOLEP_02654, CKL_0879, CLOBAR_01486, CBY_4003, CLONEX_01673, CLOHIR_01973, CLOL250_00205)
- ysxB (FIG139598: Potential ribosomal protein): 15 of 15 genomes (CPF_2384, CTC02059, CAC1258, CD1162, Clos_1752, NT01CX_0080, CLOSCI_00484, CBO2988, CLOLEP_02655, CKL_0880, CLOBAR_01485, CBY_4004, CLONEX_01672, CLOHIR_01974, CLOL250_00204)
- rpmA (LSU ribosomal protein L27p): 15 of 15 genomes (CPF_2383, CTC02058, CAC1259, CD1163, Clos_1751, NT01CX_0079, CLOSCI_00485, CBO2987, CLOLEP_02656, CKL_0881, CLOBAR_01484, CBY_4005, CLONEX_01671, CLOHIR_01975, CLOL250_00203)

Regulog: L21_leader - Clostridiaceae
Biological process: Ribosome biogenesis
Regulator family: RF00559
